Igfbp2
Organism: Mus musculus
Protein name: Insulin-like growth factor-binding protein 2

Receptors in cell-cell communication lists:
Igf1 (Insulin-like growth factor 1): listed by OmniPath ligrecextra; inhibition; PMID 11063745
Igf2 (Insulin-like growth factor 2): listed by OmniPath ligrecextra; inhibition; PMID 8781553, 1714916, 2465304
Igfl (Insulin growth factor-like family member): listed by OmniPath ligrecextra; inhibition